DTDP-L-rhamnose biosynthesis in Mycobacterium tuberculosis (strain CDC 1551 / Oshkosh)

Class: Carbohydrate biosynthesis

Member: Glucose-1-phosphate thymidylyltransferase, gene rmlA (MT0348), UniProt P9WH12, EC 2.7.7.24
  dTTP + alpha-D-glucose 1-phosphate + H(+) = dTDP-alpha-D-glucose + diphosphate [RHEA:15225]
  Cofactors: Mg(2+)
  Function: Catalyzes the conversion of glucose-1-phosphate and dTTP to dTDP-glucose and pyrophosphate. Involved in the biosynthesis of the dTDP-L-rhamnose which is a component of the critical linker, D-N-acetylglucosamine-L-rhamnose disaccharide, which connects the galactan region of arabinogalactan to peptidoglycan via a phosphodiester linkage.
  Evidence for the pathway: by similarity
Member: dTDP-glucose 4,6-dehydratase, gene rmlB (MT3570), UniProt P9WN64, EC 4.2.1.46
  dTDP-alpha-D-glucose = dTDP-4-dehydro-6-deoxy-alpha-D-glucose + H2O [RHEA:17221]
  Cofactors: NAD(+)
  Evidence for the pathway: by similarity
Member: dTDP-4-dehydrorhamnose 3,5-epimerase, gene rmlC (MT3571), UniProt P9WH10, EC 5.1.3.13
  dTDP-4-dehydro-6-deoxy-alpha-D-glucose = dTDP-4-dehydro-beta-L-rhamnose [RHEA:16969]
  Evidence for the pathway: by similarity
Member: dTDP-4-dehydrorhamnose reductase, gene rmlD (MT3366), UniProt P9WH08, EC 1.1.1.133
  dTDP-beta-L-rhamnose + NADP(+) = dTDP-4-dehydro-beta-L-rhamnose + NADPH + H(+) [RHEA:21796]
  Cofactors: Mg(2+)
  Evidence for the pathway: by similarity
